Left side:
- N-octanoylsphing-4-enine [N-octanoylsphingosine]: CHEBI:45815; formula C26H51NO3, charge 0; SMILES CCCCCCCCCCCCC/C=C/[C@@H](O)[C@H](CO)NC(=O)CCCCCCC
- H2O [water]: CHEBI:15377; formula H2O, charge 0; SMILES O
Right side:
- octanoate: CHEBI:25646; formula C8H15O2, charge -1; SMILES CCCCCCCC(=O)[O-]
- sphing-4-enine [sphingosine(1+)]: CHEBI:57756; formula C18H38NO2, charge 1; SMILES CCCCCCCCCCCCC/C=C/[C@@H](O)[C@@H]([NH3+])CO
Reaction SMILES (left to right): CCCCCCCCCCCCC/C=C/[C@@H](O)[C@H](CO)NC(=O)CCCCCCC.[H]O[H]>>CCCCCCCC(=O)[O-].CCCCCCCCCCCCC/C=C/[C@@H](O)[C@@H]([NH3+])CO
Status: approved, chemically balanced.

Enzymes curated in Swiss-Prot (11 proteins, 8 organisms):
- Homo sapiens (Human): ASAH1, Acid ceramidase (Q13510; physiological direction left-to-right; experimental; PMID:7744740); ASAH2, Neutral ceramidase (Q9NR71; physiological direction left-to-right; experimental; PMID:17475390)
- Rattus norvegicus (Rat): Asah1, Acid ceramidase (Q6P7S1; physiological direction left-to-right; by similarity); Asah2, Neutral ceramidase (Q91XT9; physiological direction left-to-right; experimental; PMID:11328816, PMID:15217782)
- Balaenoptera acutorostrata scammoni (North Pacific minke whale) (Balaenoptera davidsoni): ASAH1, Acid ceramidase (A0A383ZFX3; physiological direction left-to-right; by similarity)
- Bos taurus (Bovine): ASAH1, Acid ceramidase (Q17QB3; physiological direction left-to-right; by similarity)
- Heterocephalus glaber (Naked mole rat): ASAH1, Acid ceramidase (A0A0P6JG37; by similarity)
- Macaca fascicularis (Crab-eating macaque) (Cynomolgus monkey): ASAH1, Acid ceramidase (Q60HH4; physiological direction left-to-right; by similarity)
- Mus musculus (Mouse): Asah2, Neutral ceramidase (Q9JHE3; physiological direction left-to-right; by similarity); Asah1, Acid ceramidase (Q9WV54; physiological direction left-to-right; by similarity)
- Pan troglodytes (Chimpanzee): ASAH1, Acid ceramidase (A5A6P2; physiological direction left-to-right; by similarity)

Literature: PMID:17475390, PMID:7744740

These participants make up RHEA:45092: N-octanoylsphing-4-enine + H2O = octanoate + sphing-4-enine
Gene Ontology function: GO:0017040 N-acylsphingosine amidohydrolase activity
Specific form of: an N-acylsphing-4-enine + H2O = sphing-4-enine + a fatty acid (RHEA:20856)
